Rplp1 (MGI:MGI:1927099)
GO-CAM causal activity model. Organism: Mus musculus.

Annotated activities:
- Rplp1 acts causally upstream of or within regulation of translation [mutant phenotype: PMID 24959908]